The SD and ED metabolic pathways in PHB accumulation recombinant E.coli
Engineering of Serine-Deamination pathway, Entner-Doudoroff pathway and pyruvate dehydrogenase complex to improve poly(3-hydroxybutyrate) production in Escherichia coli. Yan Zhang, et al. Microb Cell Fact. 2014;13:172. PMC4279783, F1

Schematic representation of the SD and ED metabolic pathways in PHB accumulation recombinant E.coli . Dashed lines indicate multiple enzymatic steps. The bold lines indicate the enzymes of SD pathway including reactions catalyzed by SerACB and SdaA. The enzymes that had been overexpressed in this work were shown in boldface. G6P, glucose-6-phosphate; FBP, fructose-1,6-bisphosphate; G3P, glycerahyde-3-phosphate; DHAP, dihydroxyacetone phosphate; 6PG, 6-phosphate-gluconate. Enzymes are as follows: Zwf, glucose 6-phosphate-1-dehydrogenase; Edd, phosphogluconate dehydratase; Eda, 2-keto-3-deoxygluconate 6-phosphate aldolase; Pgk, phosphoglycerate kinase; SerA, D-3-phosphoglycerate dehydrogenase; SerB, phosphoserine phosphatase; SerC, 3-phosphoserine aminotransferase; SdaA, L-serine deaminase I; PoxB, pyruvate oxidase; Pta, phosphate acetyltransferase; Ack, acetate kinase; PhaA, β-ketothiolase; PhaB, NADPH-dependent acetoacetyl-CoA reductase; PhaC, PHB synthase.

Automatic matches of the figure's words to Homo sapiens gene names (unchecked): FBP1, PDHA1, UBR5, PDHX, DLD, DLAT, PHGDH, CTNNBL1, EDA, PRKG1, PDHA2, PDHB
